MNXR198102: 2,4-dihydroxyhept-2-enedioate succinate-semialdehyde-lyase (pyruvate-forming)

Reaction: 2,4-Dihydroxy-2-heptenedioic acid = succinate semialdehyde + 2 H(+) + pyruvate
Mass and charge balanced.
EC numbers: 4.1.2; 4.1.2.52 (4-hydroxy-2-oxoheptanedioate aldolase)

The same reaction in each source database:
- KEGG R01647 (2,4-dihydroxyhept-2-enedioate succinate-semialdehyde-lyase (pyruvate-forming)): Succinate semialdehyde + Pyruvate <=> 2,4-Dihydroxyhept-2-enedioate
- MetaCyc RXN-14146: 2,4-dihydroxyhept-2-enedioate = succinate semialdehyde + pyruvate
